aspartate superpathway

Organisms with evidence: Escherichia coli K-12 substr. MG1655
Source: MetaCyc
The source copy stores no step order; order and directions below are inferred from shared metabolites.

Identifier: PWY0-781
Sub-pathways: S-adenosyl-L-methionine biosynthesis; NAD de novo biosynthesis I; superpathway of L-lysine, L-threonine and L-methionine biosynthesis I; L-aspartate biosynthesis
Expected taxonomic range: Bacteria
Key reactions: tetrahydrodipicolinate succinylase; homoserine O-succinyltransferase; O-succinylhomoserine(thiol)-lyase; tetrahydrodipicolinate succinylase; homoserine O-succinyltransferase; O-succinylhomoserine(thiol)-lyase; L-aspartate oxidase

Reactions in order:
1. oxaloacetate + L-glutamate <=> L-aspartate + 2-oxoglutarate (EC 2.6.1.1; ASPAMINOTRANS-RXN)
   enzyme: aspartate aminotransferase [Pseudoalteromonas haloplanktis], encoded by aspC (Q3IED5)
   enzyme: aspartate transaminase [Rattus norvegicus], encoded by Got1 (P13221)
   enzyme: aspartate aminotransferase [Sus scrofa], encoded by GOT1 (P00503); cofactors: pyridoxal 5'-phosphate; inhibited by glutarate, maleate, succinate, adipate; located in cytosol
   enzyme: aspartate transaminase [Panicum miliaceum], encoded by AAT3 (Q43305); located in mitochondrion
   enzyme: aspartate aminotransferase [Methanocaldococcus jannaschii], encoded by serC (MJ0959)
   enzyme: aspartate aminotransferase [Saccharomyces cerevisiae], encoded by AAT2 (YLR027C); cofactors: pyridoxal 5'-phosphate
   enzyme: aspartate aminotransferase [Homo sapiens], encoded by GOT1 (P17174); located in cytosol
   enzyme: aspartate aminotransferase [Sulfolobus solfataricus], encoded by aspB-2 (SSO0897); cofactors: pyridoxal 5'-phosphate; inhibited by sodium tetrahydridoborate
   enzyme: aspartate transaminase [Escherichia coli], encoded by aspC (b0928); cofactors: pyridoxal 5'-phosphate; inhibited by (S)-4-amino-4,5-dihydro-2-thiophenecarboxylate, maleate (competitive), 2-methylaspartate (allosteric); located in cytosol
   enzyme: aspartate aminotransferase, gene not recorded
2. L-aspartate + ATP => L-aspartyl-4-phosphate + ADP (EC 2.7.2.4; ASPARTATEKIN-RXN)
   enzyme: aspartokinase [Corynebacterium glutamicum], encoded by lysCβ (Cgl0251)
   enzyme: aspartate kinase I [Bacillus subtilis], encoded by dapG (BSU16760); inhibited by meso-diaminopimelate; located in cytosol
   enzyme: aspartate kinase [Escherichia coli], encoded by thrA (b0002); activated by L-homoserine; inhibited by L-threonine (competitive), L-lysine
   enzyme: aspartate kinase [Methanocaldococcus jannaschii], encoded by MJ0571; cofactors: Mg2+; inhibited by L-threonine (competitive)
   enzyme: aspartate kinase [Escherichia coli], encoded by lysC (b4024); inhibited by L-lysine (allosteric), S-(2-aminoethyl)-L-cysteine, L-leucine; located in cytosol
   enzyme: aspartate kinase [Escherichia coli], encoded by metL (b3940); located in cytosol
   enzyme: aspartate kinase [Arabidopsis thaliana], encoded by AK3 (At3g02020)
   enzyme: aspartate kinase II [Bacillus subtilis], encoded by lysCβ (BSU28470); activated by ammonium, K+; inhibited by L-lysine (noncompetitive)
   enzyme: aspartokinase [Halomonas elongata DSM 2581], encoded by lysC (E1V8H0)
   enzyme: aspartate kinase III [Bacillus subtilis], encoded by yclM (BSU03790); activated by L-threonine (allosteric); inhibited by L-lysine (noncompetitive)
3. L-aspartyl-4-phosphate + NADPH + H+ <=> L-aspartate 4-semialdehyde + phosphate + NADP+ (EC 1.2.1.11; ASPARTATE-SEMIALDEHYDE-DEHYDROGENASE-RXN)
   enzyme: aspartate-semialdehyde dehydrogenase [Methanocaldococcus jannaschii], encoded by asd (MJ0205)
   enzyme: aspartate semialdehyde dehydrogenase [Arabidopsis thaliana], encoded by AT1G14810 (Q8VYI4)
   enzyme: aspartate-β-semialdehyde dehydrogenase [Vibrio cholerae], encoded by asd (VC_2036)
   enzyme: aspartate-semialdehyde dehydrogenase [Halomonas elongata DSM 2581], encoded by asd (E1VB58); inhibited by formaldehyde
   enzyme: aspartate-semialdehyde dehydrogenase [Escherichia coli], encoded by asd (b3433); inhibited by glutathione, boric acid, 5,5'-dithio-bis-2-nitrobenzoate, ammonium, Na+, L-2-amino-4-oxo-5-chloropentanoate (competitive), K+, iodoacetate (noncompetitive), p-hydroxymercuribenzoate (noncompetitive), tris, N-ethylmaleimide (noncompetitive), L-cystine; located in cytosol
   enzyme: aspartate semialdehyde dehydrogenase [Bacillus subtilis], encoded by asd (BSU16750)
4. L-aspartate 4-semialdehyde + NAD(P)H + H+ => L-homoserine + NAD(P)+ (EC 1.1.1.3; HOMOSERDEHYDROG-RXN)
   enzyme: homoserine dehydrogenase [Escherichia coli], encoded by thrA (b0002); activated by L-threonine (allosteric), ATP, K+; inhibited by L-2-amino-4-oxo-5-chloropentanoate
   enzyme: homoserine dehydrogenase [Escherichia coli], encoded by metL (b3940); located in cytosol
5. L-homoserine + succinyl-CoA => O-succinyl-L-homoserine + coenzyme A (EC 2.3.1.46; HOMSUCTRAN-RXN)
   enzyme: homoserine O-succinyltransferase [Escherichia coli], encoded by metA (b4013); inhibited by iodoacetamide, S-adenosyl-L-methionine (allosteric), diethylpyrocarbonate, L-methionine (allosteric), α-methylmethionine; located in cytosol
6. O-succinyl-L-homoserine + L-cysteine <=> L-cystathionine + succinate + H+ (EC 2.5.1.48; O-SUCCHOMOSERLYASE-RXN)
   enzyme: cystathionine γ-synthase [Saccharomyces cerevisiae], encoded by STR2 (YJR130C)
   enzyme: O-succinylhomoserine(thiol)-lyase [Escherichia coli], encoded by metB (b3939); cofactors: pyridoxal 5'-phosphate; located in cytosol
   enzyme: cystathionine γ-lyase [Helicobacter pylori], encoded by metB (HP_0106)
7. L-cystathionine + H2O => L-homocysteine + pyruvate + ammonium (EC 4.4.1.13; CYSTATHIONINE-BETA-LYASE-RXN)
   enzyme: cystathionine β-lyase [Escherichia coli], encoded by malY (b1622); cofactors: pyridoxal 5'-phosphate; located in cytosol
   enzyme: L-cystathionine β-lyase [Corynebacterium striatum], encoded by metC (Q64HC5); cofactors: pyridoxal 5'-phosphate
   enzyme: cystathionine β-lyase [Saccharomyces cerevisiae], encoded by STR3 (YGL184C); cofactors: pyridoxal 5'-phosphate; located in peroxisomal membrane
   enzyme: cystathionine β-lyase [Escherichia coli], encoded by metC (b3008); cofactors: pyridoxal 5'-phosphate; inhibited by trifluoroalanine (irreversible), L-cysteine (competitive), (2S,3E)-2-amino-4-(2-aminoethoxy)but-3-enoate (competitive); located in cytosol
   enzyme: cystathionine β-lyase [Arabidopsis thaliana], encoded by CBL1 (At3g57050); cofactors: pyridoxal 5'-phosphate; inhibited by (2S,3E)-2-amino-4-(2-aminoethoxy)but-3-enoate
8. pyruvate + L-aspartate 4-semialdehyde => (2S,4S)-4-hydroxy-2,3,4,5-tetrahydrodipicolinate + H2O + H+ (EC 4.3.3.7; DIHYDRODIPICSYN-RXN)
   enzyme: 4-hydroxy-tetrahydrodipicolinate synthase [Corynebacterium glutamicum], encoded by dapA (Cgl1971)
   enzyme: 4-hydroxy-tetrahydrodipicolinate synthase [Bacillus licheniformis], encoded by dapA (Q65JG7)
   enzyme: dihydrodipicolinate synthase [Bacillus subtilis], encoded by dapA (BSU16770); located in cytosol
   enzyme: 4-hydroxy-tetrahydrodipicolinate synthase [Escherichia coli], encoded by dapA (b2478); inhibited by 3-bromopyruvate (competitive), succinate semialdehyde (competitive), 2-oxopimelate (irreversible), dipicolinate (competitive), L-lysine (mixed), hydroxypyruvate, S-(2-aminoethyl)-L-cysteine; located in cytosol
   enzyme: 4-hydroxy-tetrahydrodipicolinate synthase, gene not recorded; inhibited by L-lysine (competitive)
   enzyme: 4-hydroxy-tetrahydrodipicolinate synthase [Glycine max], encoded by DapA; located in plastid
   follows step 3
9. (2S,4S)-4-hydroxy-2,3,4,5-tetrahydrodipicolinate + NAD(P)H + H+ => (S)-2,3,4,5-tetrahydrodipicolinate + NAD(P)+ + H2O (EC 1.17.1.8; RXN-14014)
   enzyme: 4-hydroxy-tetrahydrodipicolinate reductase [Corynebacterium glutamicum], encoded by dapB (Cgl1973)
   enzyme: 4-hydroxy-tetrahydrodipicolinate reductase, gene not recorded; inhibited by dipicolinate (competitive), NADP+
   enzyme: 4-hydroxy-tetrahydrodipicolinate reductase [Bacillus subtilis], encoded by dapB (BSU22490); cofactors: FMN; inhibited by Cu2+, Fe3+, Cd2+, dipicolinate (noncompetitive), o-phenanthroline
   enzyme: 4-hydroxy-tetrahydrodipicolinate reductase [Mycobacterium tuberculosis], encoded by dapB (Rv2773c)
   enzyme: 4-hydroxy-tetrahydrodipicolinate reductase [Escherichia coli], encoded by dapB (b0031); inhibited by NADP+ (competitive); located in cytosol
10. H2O + (S)-2,3,4,5-tetrahydrodipicolinate + succinyl-CoA => N-succinyl-2-amino-6-ketopimelate + coenzyme A (EC 2.3.1.117; TETHYDPICSUCC-RXN)
   enzyme: tetrahydrodipicolinate succinylase [Escherichia coli], encoded by dapD (b0166); inhibited by Cu2+, Zn2+, Co2+; located in cytosol
11. N-succinyl-2-amino-6-ketopimelate + L-glutamate <=> N-succinyl-L,L-2,6-diaminopimelate + 2-oxoglutarate (EC 2.6.1.17; SUCCINYLDIAMINOPIMTRANS-RXN)
   enzyme: N-succinyldiaminopimelate-aminotransferase [Bordetella pertussis], encoded by dapC (Q9ZEX3); cofactors: pyridoxal 5'-phosphate
   enzyme: N-succinyldiaminopimelate aminotransferase [Escherichia coli], encoded by argD (b3359); cofactors: pyridoxal 5'-phosphate; inhibited by hydroxylamine, 2-oxoglutarate; located in cytosol
   enzyme: N-succinyldiaminopimelate aminotransferase [Escherichia coli], encoded by serC (b0907); cofactors: pyridoxal 5'-phosphate; located in cytosol
12. H2O + N-succinyl-L,L-2,6-diaminopimelate => L,L-diaminopimelate + succinate (EC 3.5.1.18; SUCCDIAMINOPIMDESUCC-RXN)
   enzyme: succinyl-diaminopimelate desuccinylase [Escherichia coli], encoded by dapE (b2472); cofactors: Zn2+, Co2+; located in cytosol
   enzyme: N-succinyl-L,L-diaminopimelate desuccinylase [Haemophilus influenzae], encoded by dapE (HI_0102); cofactors: Co2+, Zn2+; inhibited by meso-diaminopimelate (competitive), L,L-diaminopimelate (competitive)
13. L,L-diaminopimelate <=> meso-diaminopimelate (EC 5.1.1.7; DIAMINOPIMEPIM-RXN)
   enzyme: diaminopimelate epimerase [Escherichia coli], encoded by dapF (b3809); inhibited by (2R,3R,6S)-3-fluoro-2,6-diaminopimelate (competitive), 2-(4-amino-4-carboxybutyl)aziridine-2-carboxylate (irreversible), (2R,3S,6S)-3-fluoro-2,6-diaminopimelate (competitive), (2S,3S,6S)-3-fluoro-2,6-diaminopimelate (competitive), N-hydroxy DAP (competitive), N-amino DAP, (2R,3S,6S)-2,6-diamino-3-hydroxy-diaminopimelate (competitive), 4-methylene diaminopimelate (noncompetitive), (2S,3R,6S)-2,6-diamino-3-hydroxydiaminopimelate (competitive), (2S,3R,6S)-3-fluoro-2,6-diaminopimelate (competitive), a lanthionine isomer (competitive), 3-chlorodiaminopimelate (competitive); located in cytosol
   enzyme: diaminopimelate epimerase, gene not recorded
   enzyme: diaminopimelate epimerase, gene not recorded; activated by 2,3-bis(sulfanyl)propan-1-ol
   enzyme: diaminopimelate epimerase [Haemophilus influenzae], encoded by dapF
   enzyme: diaminopimelate epimerase [Bacillus subtilis], encoded by dapF
14. meso-diaminopimelate + H+ => L-lysine + CO2 (EC 4.1.1.20; DIAMINOPIMDECARB-RXN)
   enzyme: diaminopimelate decarboxylase [Bacillus subtilis], encoded by lysA (BSU23380); cofactors: pyridoxal 5'-phosphate; inhibited by L-lysine (competitive)
   enzyme: diaminopimelate decarboxylase [Arabidopsis thaliana], encoded by AT3G14390 (At3g14390), AT5G11880 (At5g11880)
   enzyme: diaminopimelate decarboxylase [Escherichia coli], encoded by lysA (b2838); cofactors: pyridoxal 5'-phosphate; activated by 2,3-bis(sulfanyl)propan-1-ol; inhibited by 1,2-diaminopropanoate (competitive), penicillamine, L-lysine, L-glutamate (competitive), L-cystine (competitive), alpha-aminopimelate (competitive); located in cytosol
15. 5-methyltetrahydropteroyl tri-L-glutamate + L-homocysteine => tetrahydropteroyl tri-L-glutamate + L-methionine (EC 2.1.1.14; HOMOCYSMET-RXN)
   enzyme: 5-methyltetrahydropteroyltriglutamate:homocysteine S-methyltransferase, gene not recorded (protein methionine synthase)
   enzyme: methionine synthase [Arabidopsis thaliana], encoded by AtMS2 (At3g03780); located in cytosol
   enzyme: cobalamin-independent homocysteine transmethylase [Escherichia coli], encoded by metE (b3829); cofactors: Zn2+; inhibited by EDTA, 5-methyl-tetrahydropteroyl-α-glutamylglutamate, pteroyl-γ-glutamyl-γ-glutamylglutamate (competitive), tetrahydropteroyl-α-glutamylglutamate (competitive); located in cytosol
   enzyme: cobalamin-independent homocysteine transmethylase [Bacillus subtilis], encoded by metE (BSU13180)
   enzyme: cobalamin-independent methionine synthase [Corynebacterium glutamicum], encoded by metE (Cgl1139)
   enzyme: homocysteine methyltransferase [Saccharomyces cerevisiae], encoded by met6 (YER091C)
   enzyme: methionine synthase, gene not recorded; inhibited by phosphate, EDTA
   enzyme: methionine synthase, gene not recorded
   enzyme: cobalamin-independent homocysteine transmethylase [Solanum tuberosum], encoded by StMS1
   enzyme: cobalamin-independent homocysteine transmethylase [Arabidopsis thaliana], encoded by AtMS1; located in cytosol
   enzyme: cobalamin-independent homocysteine transmethylase [Catharanthus roseus], encoded by metE; located in cytosol
   follows step 7
16. L-homocysteine + a 5-methyltetrahydrofolate => L-methionine + a tetrahydrofolate (EC 2.1.1.13; HOMOCYSMETB12-RXN)
   enzyme: methionine synthase [Escherichia coli], encoded by metH (b4019); cofactors: methylcob(III)alamin, Zn2+; inhibited by L-methionine, 5,6,7,8-tetrahydrofolate; located in cytosol
   enzyme: methionine synthase [Methanothermobacter thermautotrophicus], encoded by metE (MTBMA_c11710); cofactors: a methylcobamide
   enzyme: methionine synthase [Homo sapiens], encoded by MTR (Q99707); cofactors: methylcob(III)alamin
   enzyme: cob(I)alamin-dependent methionine synthase [Corynebacterium glutamicum], encoded by metH (Q8NQD1)
   enzyme: methionine synthase, gene not recorded; cofactors: methylcob(III)alamin
   enzyme: cobalamin-dependent methionine synthase [Rattus norvegicus], encoded by Mtr
   enzyme: cobalamin-dependent methionine synthase [Phaeobacter inhibens], encoded by PGA1_c13350 (I7EYQ6), PGA1_c13370 (I7EW88), PGA1_c16040 (I7E0U3)
   follows step 7
17. ATP + L-methionine + H2O => S-adenosyl-L-methionine + phosphate + diphosphate (EC 2.5.1.6; S-ADENMETSYN-RXN)
   enzyme: methionine adenosyltransferase, gene not recorded; cofactors: Co2+, Mn2+, Mg2+; activated by ammonium, K+; inhibited by GTP, cycloleucine, diphosphate, phosphate, S-adenosyl-L-methionine, ADP, L-ethionine, CTP, triphosphate
   enzyme: methionine adenosyltransferase [Saccharomyces cerevisiae], encoded by sam2 (YDR502C)
   enzyme: methionine adenosyltransferase [Saccharomyces cerevisiae], encoded by sam1 (YLR180W); cofactors: Mg2+, K+; activated by S-adenosyl-L-methionine; inhibited by GTP (competitive), cycloleucine (competitive), diphosphate (competitive), triphosphate (competitive), S-adenosyl-L-methionine, (2S)-2-aminohex-4-ynoate (competitive), trifluoromethionine (competitive), (2S,4Z)-2-aminohex-4-enoate (competitive)
   enzyme: S-adenosylmethionine synthase [Homo sapiens], encoded by MAT2B (MSTP045) + MAT2A (P31153)
   enzyme: methionine adenosyltransferase [Helicobacter pylori], encoded by metK (HP_0197); cofactors: Mg2+
   enzyme: methionine adenosyltransferase [Rattus norvegicus], encoded by Mat1a (P13444); inhibited by diphosphate, S-adenosyl-L-methionine
   enzyme: S-adenosylmethionine synthetase [Homo sapiens], encoded by MAT1A (Q00266)
   enzyme: methionine adenosyltransferase [Arabidopsis thaliana], encoded by SAM1 (At1g02500)
   enzyme: methionine adenosyltransferase [Oryza sativa], encoded by SAMS2 (Os01g0323600)
   enzyme: methionine adenosyltransferase [Escherichia coli], encoded by metK (b2942); cofactors: K+, Mg2+; inhibited by diimidotriphosphate (competitive), adenylyl-imidodiphosphate (competitive), UO2+, phosphate (noncompetitive), diphosphate (noncompetitive), triphosphate (competitive), L-norleucine, S-adenosyl-L-methionine (competitive), 3-(sulfanylcarbamoyl)-L-alanine (competitive); located in cytosol
   enzyme: S-adenosylmethionine synthetase [Bacillus subtilis], encoded by metK (BSU30550); cofactors: Mg2+; activated by K+ (allosteric)
   enzyme: methionine adenosyltransferase [Catharanthus roseus], encoded by SAMS1; located in cytoplasm
   follows step 15
18. L-homoserine + ATP => H+ + O-phospho-L-homoserine + ADP (EC 2.7.1.39; HOMOSERKIN-RXN)
   enzyme: homoserine kinase [Arabidopsis thaliana], encoded by hsk (At2g17265); cofactors: K+, Mg2+; located in chloroplast
   enzyme: homoserine kinase [Escherichia coli], encoded by thrB (b0003); cofactors: K+, Mg2+; inhibited by L-cysteine (competitive), L-lysine (noncompetitive), L-homoserine, 2-aminobutanoate (competitive), 2-chloro-L-alanine (competitive), L-homocysteine (competitive), L-threonine (competitive); located in cytosol
   enzyme: homoserine kinase [Methanocaldococcus jannaschii], encoded by thrB (MJ1104); cofactors: Mg2+; inhibited by L-threonine (competitive)
   enzyme: homoserine kinase [Desulfovibrio vulgaris], encoded by thrB (B8DPL9)
   follows step 4
19. O-phospho-L-homoserine + H2O => phosphate + L-threonine (EC 4.2.3.1; THRESYN-RXN)
   enzyme: threonine synthase [Escherichia coli], encoded by thrC (b0004); cofactors: pyridoxal 5'-phosphate; inhibited by 4-phosphooxy-L-threonine; located in cytosol
   enzyme: threonine synthase [Methanocaldococcus jannaschii], encoded by thrC (MJ1465); cofactors: pyridoxal 5'-phosphate
20. L-aspartate + oxygen => H+ + 2-iminosuccinate + hydrogen peroxide (EC 1.4.3.16; L-ASPARTATE-OXID-RXN)
   enzyme: L-aspartate oxidase [Escherichia coli], encoded by nadB (b2574); cofactors: FAD; inhibited by 2-iminosuccinate, NAD+ (competitive), cibacron blue 3GA (noncompetitive), meso-tartrate (competitive); located in cytosol
   enzyme: L-aspartate oxidase, gene not recorded; inhibited by NAD+
   enzyme: L-aspartate oxidase, gene not recorded
   enzyme: L-aspartate oxidase [Arabidopsis thaliana], encoded by At5g14760; located in chloroplast
   follows step 1
21. 2-iminosuccinate + glycerone phosphate => quinolinate + 2 H2O + phosphate (EC 2.5.1.72; QUINOLINATE-SYNTHA-RXN)
   enzyme: quinolinate synthase, gene not recorded
   enzyme: quinolinate synthase [Escherichia coli], encoded by nadA (b0750); cofactors: a [4Fe-4S] iron-sulfur cluster; inhibited by oxygen; located in cytosol
   enzyme: quinolinate synthase [Arabidopsis thaliana], encoded by At5g50210; located in chloroplast
22. 5-phospho-α-D-ribose 1-diphosphate + quinolinate + 2 H+ => β-nicotinate D-ribonucleotide + diphosphate + CO2 (EC 2.4.2.19; QUINOPRIBOTRANS-RXN)
   enzyme: quinolinate phosphoribosyltransferase (decarboxylating) [Nicotiana tabacum], encoded by pTQPT1 (LOC107829122)
   enzyme: quinolinate phosphoribosyltransferase (decarboxylating), gene not recorded
   enzyme: quinolinate phosphoribosyltransferase (decarboxylating), gene not recorded (protein QPT subunit); activated by Mg2+; inhibited by picolinate
   enzyme: nicotinate-nucleotide pyrophosphorylase [Homo sapiens], encoded by QPRT (Q15274)
   enzyme: quinolinate phosphoribosyltransferase (decarboxylating) [Escherichia coli], encoded by nadC (b0109); cofactors: Mg2+; inhibited by phthalate (competitive), diphosphate (noncompetitive), β-nicotinate D-ribonucleotide (competitive), β-D-fructose 1,6-bisphosphate (competitive); located in cytosol
   enzyme: quinolinate phosphoribosyltransferase (decarboxylating) [Nicotiana rustica], encoded by pRQPT1 (Q9SMC1)
   enzyme: quinolinate phosphoribosyl transferase (decarboxylating) [Saccharomyces cerevisiae], encoded by BNA6 (YFR047C)
   enzyme: quinolinate phosphoribosyl transferase (decarboxylating) [Arabidopsis thaliana], encoded by At2g01350; located in chloroplast
23. β-nicotinate D-ribonucleotide + ATP + H+ => nicotinate adenine dinucleotide + diphosphate (EC 2.7.7.18; NICONUCADENYLYLTRAN-RXN)
   enzyme: nicotinamide mononucleotide adenylyltransferase [Homo sapiens], encoded by NMNAT3 (FKSG76), NMNAT2 (Q9BZQ4), NMNAT1 (Q9HAN9)
   enzyme: nicotinate mononucleotide adenylyltransferase, gene not recorded
   enzyme: nicotinate nucleotide adenylyltransferase [Saccharomyces cerevisiae], encoded by NMA2 (YGR010W)
   enzyme: nicotinate nucleotide adenylyltransferase [Saccharomyces cerevisiae], encoded by NMA1 (YLR328W); activated by Ni2+; inhibited by Hg2+
   enzyme: nicotinate-mononucleotide adenylyltransferase [Escherichia coli], encoded by nadD (b0639); cofactors: Mg2+; activated by K+; located in cytosol
24. ATP + nicotinate adenine dinucleotide + L-glutamine + H2O => H+ + L-glutamate + AMP + diphosphate + NAD+ (EC 6.3.5.1; NAD-SYNTH-GLN-RXN)
   enzyme: glutamine-dependent NAD(+) synthetase [Homo sapiens], encoded by NADSYN1 (Q6IA69)
   enzyme: NAD+ synthetase, glutamine dependent [Escherichia coli], encoded by nadE (b1740); located in cytosol
   enzyme: NAD synthetase (glutamine dependent), gene not recorded
   enzyme: glutamine-dependent NAD synthase, gene not recorded
   enzyme: glutamine-dependent NAD(+) synthetase [Saccharomyces cerevisiae], encoded by QNS1
25. ammonium + ATP + nicotinate adenine dinucleotide => H+ + AMP + diphosphate + NAD+ (EC 6.3.1.5; NAD-SYNTH-NH3-RXN)
   enzyme: NAD+ synthetase, NH3-dependent [Escherichia coli], encoded by nadE (b1740); cofactors: Mg2+; inhibited by psicofuranine, AMP, ADP, 3'-deoxyadenosine, decoyinine, adenosine; located in cytosol
   follows step 23

Genes (78): aspC, Got1, GOT1, AAT3, serC, AAT2, aspB-2, lysCβ, dapG, thrA, MJ0571, lysC, metL, AK3, yclM, asd, AT1G14810, metA, STR2, metB, malY, metC, STR3, CBL1, dapA, DapA, dapB, dapD, dapC, argD, dapE, dapF, lysA, AT3G14390, AT5G11880, AtMS2, metE, met6, StMS1, AtMS1, metH, MTR, Mtr, PGA1_c13350, PGA1_c13370, PGA1_c16040, sam2, sam1, MAT2B, MAT2A, metK, Mat1a, MAT1A, SAM1, SAMS2, SAMS1, hsk, thrB, thrC, nadB, At5g14760, nadA, At5g50210, pTQPT1, QPRT, nadC, pRQPT1, BNA6, At2g01350, NMNAT3, NMNAT2, NMA2, NMNAT1, NMA1, nadD, NADSYN1, nadE, QNS1
